Automatic matches of the figure's words to Homo sapiens gene names (unchecked): XK, NLRP1, PRKAA1, PRKAA2, PRKAB1, PRKAB2, PRKAG1, PRKAG2, PRKAG3, MTOR

Caption: The hypothesis that ISKNV triggered ROS-mediated stress signals both modulate the autophagic flux pathway and anti-oxidants response on enhancement of viral replication in fish cells. The ISKNV shows a novel approach, using ROS-mediated stress response that can either activate the AMPK/mTOR autophagy signaling pathway via phosphorylation or induce the oxidative defense stress signal in the early replication stages in fish cells. The ISKNV-induced AMPK/mTOR autophagy signaling pathway is primed by ROS-mediated stress signals on either phosphorylation of AMPK on threonine 172 or suppresses phosphorylation of mTOR on serine 1448 for autophagy induction. On the other hand, the oxidative stress response also upregulates the stress transcriptional factor Nrf2 and antioxidant enzymes such as Cu/MnSOD (SOD1) and ZnSOD (SOD2), which are correlated with metabolized ROS, such as superoxide, for the recovery of biological functions in proteins. Thus, ISKNV induced ROS-mediated AMPK/mTOR autophagy pathway on enhanced viral replication that can be inhibited by treatment with antioxidants NAC, which provides a novel strategy for viral control
Paper: ISKNV Triggers AMPK/mTOR-Mediated Autophagy Signaling through Oxidative Stress, Inducing Antioxidant Enzyme Expression and Enhancing Viral Replication in GF-1 Cells. Tsai-Ching Hsueh, et al. Viruses. 2024 Jun;16(6). PMC11209599, F8
Pathway figure: Hypothesis that ISKNV triggered ROS-mediated stress signals both modulate the autophagic flux pathway and anti-oxidants response on enhancement of viral replication in fish cells
